MNXR161469: Phospholipid: diacylglycerol acyltransferase (16:1(9Z)/16:0/20:5(5Z,8Z,11Z,14Z,17Z))

Reaction: 1,2-Diacyl-sn-glycerol(16:1(9Z)/16:0) (MNXM1091520) + Phosphatidylcholine(16:0/20:5(5Z,8Z,11Z,14Z,17Z)) (MNXM1093729) = 1-16:0-2-lysophosphatidylcholine (MNXM1091649) + Triacylglycerol (16:1(9Z)/16:0/20:5(5Z,8Z,11Z,14Z,17Z)) (MNXM1094193)
Not balanced or not checked.

The same reaction in each source database:
- BiGG PLDAGAT_HDE_PALM_EPA_PC_2_c (Phospholipid: diacylglycerol acyltransferase (16:1(9Z)/16:0/20:5(5Z,8Z,11Z,14Z,17Z))): 1-16:0-2-lysophosphatidylcholine + Triacylglycerol (16:1(9Z)/16:0/20:5(5Z,8Z,11Z,14Z,17Z)) = 1,2-Diacyl-sn-glycerol(16:1(9Z)/16:0) + Phosphatidylcholine(16:0/20:5(5Z,8Z,11Z,14Z,17Z))
